Reaction: Eicosanal (MNXM51868) + NADPH (MNXM738702) = NADP(+) (MNXM5) + dehydroabietadienol (MNXM738350)
Not balanced or not checked.

The same reaction in each source database:
- ModelSEED: NADP + 11 H+ + dehydroabietadienol = NADPH + eicosanal

Names: alcohol dehydrogenase [NAD(P)+]; ALCOHOL-DEHYDROGENASE-NADP+-RXN.c.metaexp.CPD-7882_CPD-8722_NADP_NADPH; alcohol dehydrogenase [NAD(P)]; alcohol:NAD(P)+ oxidoreductase; aldehyde reductase (NADPH/NADH); retinal reductase; alcohol dehydrogenase [NAD(P)(+)]
EC numbers: 1.1.1.71 (alcohol dehydrogenase [NAD(P)(+)])
Source identifiers: ModelSEED rxn36157
MetaNetX MNXR181484
